Pathway: S-adenosyl-L-methionine biosynthesis
Organism: Oenococcus oeni (strain ATCC BAA-331 / PSU-1)

Class: Amino-acid biosynthesis

Sub-pathway: S-adenosyl-L-methionine from L-methionine
Step 1 of 1: S-adenosylmethionine synthase, gene metK (OEOE_0838), UniProt Q04FL3, EC 2.5.1.6
  L-methionine + ATP + H2O = S-adenosyl-L-methionine + phosphate + diphosphate [RHEA:21080]
  Cofactors: Mg(2+), K(+)
  Location: Cytoplasm
  Evidence for the pathway: by sequence model
